Caption: Regulation of CRISPR-Cas activity by QS. At low cell density, low autoinducer (pink dot) concentrations result in the repression of CRISPR-cas loci through the QS pathway, keeping the CRISPR-Cas immune response at a minimum. In contrast, at high densities of bacteria (when they are most susceptible to phage attack) the increase in the concentration of autoinducer triggers the de-repression of CRISPR-cas loci. Expression of the Cas protein complex and crRNA guide prepares the cell for the cleavage (arrowhead) of incoming viruses.
Paper: Sensing danger. Luciano A. Marraffini. Proc Natl Acad Sci U S A. 2017 Jan 3;114(1):15-16. PMC5224373, F1
Pathway figure: Regulation of CRISPR-Cas activity by QS
